Fbxl17 (F-box and leucine-rich repeat protein 17)
Mus musculus, UbiBrowser, known E3 ligase substrates

E3 family: F-box

Substrates (1):
- Prmt1 (protein arginine N-methyltransferase 1): PMID 28883095
